choloyl-CoA(4-) (Homo sapiens): relations recorded in HumanCyc
The pairs below are inferred automatically from reactions and complexes. Any citations are for those, not for the pair itself.

choloyl-CoA(4-) is used to produce 3-oxocholoyl-CoA(4-); 3alpha,7alpha,12alpha-trihydroxy-24-oxo-5beta-cholestan-26-oyl-CoA(4-); cholate [PMID 438652, 10092594, 10749848, 10817395, 10884298, 10944470 and 3 more]; coenzyme A(4-) [PMID 438652, 2037576, 3741411, 6884990, 8034703, 10092594 and 12 more]; glycocholate [PMID 2037576, 3741411, 6884990, 8034703, 10884298, 11980911 and 5 more]; taurocholate [PMID 2037576, 3741411, 6884990, 8034703, 10884298, 11980911 and 5 more].
choloyl-CoA(4-) reacts with glycine zwitterion [PMID 2037576, 8034703, 10884298, 11980911, 12543708, 12663868 and 1 more]; propionyl-CoA(4-); taurine zwitterion [PMID 2037576, 8034703, 10884298, 11980911, 12543708, 12663868 and 1 more].